Purpurin-based metalloimmunostimulants amplify ROS and modulate the STING/TNFA axis to augment melanoma immunotherapy
A purpurin-based metalloimmunostimulant amplifies ROS and modulates STING/TNF-α axis to potentiate melanoma immunotherapy. Xiaoxin Yang, et al. Mater Today Bio. 2026 Apr;37(NA). PMC12887887, S1

Purpurin-based metalloimmunostimulants amplify ROS and modulate the STING/TNF-α axis to augment melanoma immunotherapy. (Top) Synthesis process of PurpN/Mn@PEG NPs: Schematic illustration of the coordination-driven self-assembly of Mn2+ and the ROS inducer purpurin, followed by surface modification with amine ester-terminated PEG. (Middle left) ROS amplification mechanism of PurpN/Mn@PEG NPs: Under high GSH and acidic conditions, PurpN/Mn@PEG NPs undergo lysis, releasing Mn2+ and purpurin. These components utilize H2O2 to generate ·OH, while purpurin further produces H2O2 by consuming O2, thereby sustaining ·OH generation. (Middle right) The TNF-α pathway activation by PurpN/Mn@PEG NPs is mediated through the release of free purpurin. (Bottom) Therapeutic mechanism of PurpN/Mn@PEG NPs: The NPs enter cells and undergo degradation, releasing Mn2+ and PurpN. The synergistic effect of PurpN-induced ROS amplification and STING–TNF-α axis modulation significantly enhances melanoma immunotherapy efficacy

Text mining of the figure suggests these Homo sapiens genes: NPS, TNF, CEBPB, IL6, HGD, TBK1, CGAS, STING1, HMGB1, ATP8A2, CALCR, CALR, SLC6A8, ADHFE1
